Ortholog: myocilin
KEGG ortholog K23027
Symbol: MYOC

Diseases
- Primary open angle glaucoma (H00612)

Functional classification
- KEGG Orthology (KO) > Brite Hierarchies > Protein families: signaling and cellular processes > Cytoskeleton proteins
- Cytoskeleton proteins > Eukaryotic cytoskeleton proteins > Actin filaments / Microfilaments > Actin-binding proteins > Others

Genes in model organisms
- Homo sapiens (human): MYOC
- Mus musculus (house mouse): Myoc
- Rattus norvegicus (rat): Myoc
- Danio rerio (zebrafish): myoc

Cross-references
- GO: 0001968 0032027 0005109

References
- Kubota R et al. A novel myosin-like protein (myocilin) expressed in the connecting cilium of the photoreceptor: molecular cloning, tissue expression, and chromosomal mapping. Genomics 41:360-9 (1997) PMID:9169133
